A drug

Properties:
* Formula: C19H19Cl2N3O3
* Exact mass: 407.0803
* Mol weight: 408.27

Efficacy:
* Analgesic

Name of this drug: Pinadoline (USAN)
KEGG drug D05483

Cross-references:
* CAS: 38955-22-5
* PubChem: 47207152
* ChEBI: 177496
* LigandBox: D05483
* NIKKAJI: J32.505H
